Pathway figure: Comparison of workflows for arranging outpatient follow-up at two different ED-clinic pairs
Paper: Using structured analysis and design technique to characterize barriers and facilitators to outpatient care coordination after emergency department-initiated buprenorphine. Stephen G Henry, et al. J Subst Use Addict Treat. 2026 Oct;189(NA). PMC13270576, F3

Caption: The top figure shows the workflow for arranging outpatient appointments for patients referred from ED #1 to Clinic B. The bottom figure shows the analogous workflow for patients referred from ED #2 to Clinic C. Patients move through these activities from left to right. Downward arrows indicate rules or constraints on an activity. Upward arrows indicate people or resources required for the activity. Nonshaded figures are patients moving along the expected clinical pathway; shaded figures are patients at risk of falling out of the pathway. Bup Rx: buprenorphine prescription; MAT: medication for addiction treatment; OUD: opioid use disorder; SUN: substance use navigator
